Reaction catalysed:
- cytidine(38) in tRNA + S-adenosyl-L-methionine = 5-methylcytidine(38) in tRNA + S-adenosyl-L-homocysteine + H(+)
Rhea reactions: cytidine(38) in tRNA + S-adenosyl-L-methionine = 5-methylcytidine(38) in tRNA + S-adenosyl-L-homocysteine + H(+) (RHEA:42956)

Swiss-Prot proteins (7 in 7 organisms):
- Arabidopsis thaliana (Mouse-ear cress): DNMT2 (F4JWT7)
- Bos taurus (Bovine): TRDMT1 (Q7YS61)
- Homo sapiens (Human): TRDMT1 (O14717)
- Mus musculus (Mouse): Trdmt1 (O55055)
- Rattus norvegicus (Rat): Trdmt1 (Q4G073)
- Schizosaccharomyces pombe (strain 972 / ATCC 24843) (Fission yeast): pmt1 (P40999)
- Spodoptera frugiperda (Fall armyworm): TRDMT1 (A0A2H1VE33)

This is EC 2.1.1.204, tRNA (cytosine(38)-C(5))-methyltransferase.
Class: Transferases (EC 2.-.-.-) > Transferring one-carbon groups (EC 2.1.-.-) > Methyltransferases (EC 2.1.1.-)
Comments:
- The eukaryotic enzyme catalyzes methylation of cytosine(38) in the anti-codon loop of tRNA(Asp)(GTC), tRNA(Val)(AAC) and tRNA(Gly)(GCC).
- Methylation by Dnmt2 protects tRNAs against stress-induced cleavage by ribonuclease.
- Formerly EC 2.1.1.29.
